PRPS2 (Homo sapiens): relations recorded in Recon X
The pairs below are inferred automatically from reactions and complexes. Any citations are for those, not for the pair itself.

PRPS2 catalyses a step that follows the step catalysed by AACS [PMID 10843999, 12623130]; ACOT12 [PMID 238571, 2901103, 10843999, 14086739]; ACSBG2 [PMID 16868315, 17762044]; ACSL1 [PMID 1531127, 15292367]; ACSL3 [PMID 1531127, 15292367]; ACSL4 [PMID 15292367]; ACSL5 [PMID 1531127]; ACSS2 [PMID 10843999, 12623130]; ADK; ADSL [PMID 1302001, 2004782]; AK1; AK5 [PMID 9434148]; AK7; ALDH1A3 [PMID 11579996, 11946484]; ALDH3A1 [PMID 11579996, 11946484]; ALDH3B1 [PMID 11579996, 11946484]; ALDH3B2 [PMID 11579996, 11946484]; APRT [PMID 14674717, 15196008]; ASNS [PMID 2564390, 2886907]; BAAT [PMID 11980911]; BPNT1 [PMID 10224133]; ENPP1 [PMID 1315502]; FAM227B [PMID 448355, 487087]; FASN [PMID 9759482, 14598172, 18406340]; GALK1 [PMID 448355, 487087].
PRPS2 catalyses a step that follows the step catalysed by GMPS; GPD2 [PMID 1924964, 2009071, 2884217, 7341659, 10843999]; HLCS; LEFTY1 [PMID 438652, 6173037, 10749848, 10884298, 15026425]; NADSYN1; NUDT2 [PMID 7767787, 9479504]; NUDT5 [PMID 4328836, 8253776, 10567213, 10722730, 12717453, 17052728 and 4 more]; OXSM [PMID 9759482, 14598172, 18406340]; PDE10A [PMID 8884271, 9210593, 9419816, 10725373, 10872825, 10906126 and 13 more]; PDE11A [PMID 8884271, 9210593, 9419816, 10725373, 10872825, 10906126 and 13 more]; PDE1B [PMID 8884271, 9210593, 9419816, 10725373, 10872825, 10906126 and 13 more]; PDE1C [PMID 8884271, 9210593, 9419816, 10725373, 10872825, 10906126 and 13 more]; PDE3A [PMID 8884271, 9210593, 9419816, 10725373, 10872825, 10906126 and 13 more]; PDE4A [PMID 8884271, 9210593, 9419816, 10725373, 10872825, 10906126 and 13 more]; PDE4B [PMID 8884271, 9210593, 9419816, 10725373, 10872825, 10906126 and 13 more]; PDE4D [PMID 8884271, 9210593, 9419816, 10725373, 10872825, 10906126 and 13 more]; PDE7B [PMID 8884271, 9210593, 9419816, 10725373, 10872825, 10906126 and 13 more]; PDE8B [PMID 8884271, 9210593, 9419816, 10725373, 10872825, 10906126 and 13 more]; PGM1; PPCS; PYCR1 [PMID 438652, 6173037, 10749848, 10884298, 15026425]; PYCR2 [PMID 438652, 6173037, 10749848, 10884298, 15026425]; PYCR3 [PMID 438652, 6173037, 10749848, 10884298, 15026425]; RBKS [PMID 4328836, 17585908, 18560757]; RPIA [PMID 4328836, 8253776, 14988808].
PRPS2 catalyses a step that follows the step catalysed by SEPHS1 [PMID 6461656, 8811175]; SLC27A2 [PMID 11591435, 16357361, 16868315, 17495600, 17901542]; SLC27A3 [PMID 16357361, 16868315, 17495600, 17901542]; SLC27A4 [PMID 9, 2009, 10518211, 12856180, 16357361, 16868315 and 3 more]; SLC27A5 [PMID 16357361, 16868315, 17495600, 17901542]; SLC27A6 [PMID 16357361, 16868315, 17495600, 17901542]; TKT [PMID 4328836, 9357955]; TKTL2.
PRPS2 catalyses a step that precedes the step catalysed by AACS [PMID 12623130]; ACSL1 [PMID 15292367]; ACSL3 [PMID 15292367]; ACSL4 [PMID 15292367]; AK1 [PMID 8253776]; AK5 [PMID 8253776, 9434148, 10215863]; AK7 [PMID 8253776]; ALDH1A3 [PMID 11579996, 11946484]; ALDH3A1 [PMID 11579996, 11946484]; ALDH3B1 [PMID 11579996, 11946484]; ALDH3B2 [PMID 11579996, 11946484]; AMPD1 [PMID 1400401, 1429593, 2345176, 4328836, 8253776, 9857047]; AMPD2 [PMID 1400401, 1429593, 2345176, 4328836, 7646062, 8253776 and 2 more]; AMPD3 [PMID 1400401, 1429593, 2345176, 4328836, 8253776, 9857047]; APRT [PMID 457664, 865583, 1746557, 3343350, 4328836, 7056730 and 6 more]; BAAT [PMID 11980911]; FASN [PMID 9759482, 14598172, 18406340]; GPD2 [PMID 1924964, 2009071, 2884217, 7341659, 10843999]; HPRT1 [PMID 1282899, 2738157, 3008106, 4328836, 5767308, 6093778 and 6 more]; LEFTY1 [PMID 438652, 6173037, 10749848, 10884298, 15026425]; NT5C2 [PMID 8253776, 11133996]; OXSM [PMID 9759482, 14598172, 18406340]; PGM1; PPAT [PMID 762062, 4328836, 4348202, 4726295, 8106516, 8253776 and 3 more]; PYCR1 [PMID 438652, 6173037, 10749848, 10884298, 15026425].
PRPS2 catalyses a step that precedes the step catalysed by PYCR2 [PMID 438652, 6173037, 10749848, 10884298, 15026425]; PYCR3 [PMID 438652, 6173037, 10749848, 10884298, 15026425]; RPIA; SLC27A2; TKT; TKTL2.
PRPS2 controls consumption of 5-O-phosphonato-alpha-D-ribofuranosyl diphosphate(5-); adenosine 5'-monophosphate; alpha-D-ribofuranose 5-phosphate.
PRPS2 controls production of 5-O-phosphonato-alpha-D-ribofuranosyl diphosphate(5-) [PMID 4328836, 8253776]; adenosine 5'-monophosphate; alpha-D-ribofuranose 5-phosphate.